# Membrane protein complex (VCP, UFD1L, SEC61B)

Organism: Homo sapiens

## Subunits
Protein transport protein Sec61 subunit beta (SEC61B, UniProt P60468). Necessary for protein translocation in the endoplasmic reticulum.
Ubiquitin fusion degradation protein 1 homolog (UFD1L, UniProt Q92890). Essential component of the ubiquitin-dependent proteolytic pathway which degrades ubiquitin fusion proteins. The ternary complex containing UFD1L, VCP and NPLOC4 binds ubiquitinated proteins and is necessary for the export of misfolded proteins from the ER to the cytoplasm, where they are degraded by the proteasome. The NPLOC4-UFD1L-VCP complex regulates spindle disassembly at the end of mitosis and is necessary for the formation of a closed nuclear envelope. It may be involved in the development of some ectoderm-derived structures.
Transitional endoplasmic reticulum ATPase (VCP, UniProt P55072), EC 3.6.4.6. Necessary for the fragmentation of Golgi stacks during mitosis and for their reassembly after mitosis. Involved in the formation of the transitional endoplasmic reticulum (tER). The transfer of membranes from the endoplasmic reticulum to the Golgi apparatus occurs via 50-70 nm transition vesicles which derive from part-rough, part-smooth transitional elements of the endoplasmic reticulum (tER). Vesicle budding from the tER is an ATP-dependent process. The ternary complex containing UFD1L, VCP and NPLOC4 binds ubiquitinated proteins and is necessary for the export of misfolded proteins from the ER to the cytoplasm, where they are degraded by the proteasome. The NPLOC4-UFD1L-VCP complex regulates spindle disassembly at the end of mitosis and is necessary for the formation of a closed nuclear envelope. Regulates E3 ubiquitin-protein ligase activity of RNF19A (By similarity). Component of the VCP/p97-AMFR/gp78 complex that participates in the final step of the sterol-mediated ubiquitination and endoplasmic reticulum-associated degradation (ERAD) of HMGCR. Also involved in DNA damage response: recruited to double-strand breaks (DSBs) sites in a RNF8- and RNF168-dependent manner and promotes the recruitment of TP53BP1 at DNA damage sites. Recruited to stalled replication forks by SPRTN: may act by mediating extraction of DNA polymerase eta (POLH) to prevent excessive translesion DNA synthesis and limit the incidence of mutations induced by DNA damage.